A compound

Properties:
Formula: C16H14O4
Exact mass: 270.0892
Mol weight: 270.28

Classification:
Lipids > PK  Polyketides > PK12 Flavonoids > PK1214 Flavanones
Phytochemical compounds > Flavonoids > Flavonoids > Flavanones

The compound described above: Strobopinin
KEGG compound C09939

Cross-references:
CAS: 491-66-7
PubChem: 12125
ChEBI: 9292
LIPIDMAPS: LMPK12140187
KNApSAcK: C00001006
J-GLOBAL: J20.783G
